ORC6: pathway-derived functional interactions
Reactome functional interaction network. Organism: Homo sapiens.

- ORC6 acts on [activation] POLA1, POLA2, POLE, POLE2, POLE3, POLE4, PRIM1, PRIM2.
- ORC6 is acted on by [activation, same complex, shared input] CDC6.
- ORC6 is acted on by [activation, same complex] MCM8.
- ORC6 is acted on by [catalysis, same complex, shared input] CDK2.
- ORC6 is acted on by [catalysis] ATR, ATRIP.
- ORC6 is acted on by [expression control] SIN3A.
- ORC6 is functionally linked, without direction, to [same complex, shared input] CCNB1, CDC45, CDC7, CDK1, CDT1, CLSPN, DBF4, KPNA1, KPNA6, KPNB1, MCM10, MCM2, MCM3, MCM4, MCM5, MCM6, MCM7, ORC1, ORC2, ORC3, ORC4, ORC5, RPA1, RPA2, RPA3, RPA4.